Curated chemical-gene interactions, Comparative Toxicogenomics Database
Organism: Homo sapiens

The compound results in increased expression of mRNA:
- CCNA1, CCNE1, CCNE2, CDC20, CDK1, MCM4, MCM6 (PMID 17390078)
- NLRP3 (PMID 28138970)
- SLPI (PMID 32816093)

The compound results in decreased activity of protein:
- CHRM1, CHRM3 (PMID 31830555)
- ABCB11 (PMID 24014644)

The compound binds to protein:
- CHRM4 (PMID 16709648)

Interactions in context:
- the compound inhibits the reaction [ABCB11 protein results in increased transport of Taurocholic Acid] (PMID 24014644)
- [Parathion co-treated with the compound] results in increased expression of ABL1 mRNA (PMID 17390078)
- the compound inhibits the reaction [Carbachol results in increased metabolism of and results in increased secretion of ACHE protein] (PMID 23047022)
- the compound inhibits the reaction [[Organophosphorus Compounds results in decreased activity of ACHE protein] which results in increased abundance of Acetylcholine] (PMID 20105433)
- the compound inhibits the reaction [Paraoxon results in increased expression of ACHE protein] (PMID 21787676)
- the compound inhibits the reaction [[oxotremorine M co-treated with Wortmannin] inhibits the reaction [oxophenylarsine results in increased phosphorylation of BCAR1 protein]] (PMID 10537051)
- [BCHE protein co-treated with asoxime chloride co-treated with pro-diazepam co-treated with the compound] results in decreased susceptibility to VX-agent (PMID 22981459)
- [Parathion co-treated with the compound] results in increased expression of CCNA1 mRNA (PMID 17390078)
- [Parathion co-treated with the compound] results in increased expression of CCND3 mRNA (PMID 17390078)
- [Parathion co-treated with the compound] results in increased expression of CCNE1 mRNA (PMID 17390078)
- [Parathion co-treated with the compound] results in increased expression of CCNE2 mRNA (PMID 17390078)
- the compound inhibits the reaction [Carbachol results in increased expression of CD40 protein] (PMID 16879495)
- [Parathion co-treated with the compound] results in increased expression of CDC20 mRNA (PMID 17390078)
- [Parathion co-treated with the compound] results in increased expression of CDC6 mRNA (PMID 17390078)
- [Parathion co-treated with the compound] results in increased expression of CDK1 mRNA (PMID 17390078)
- the compound inhibits the reaction [CES1 protein results in increased hydrolysis of 4-methylumbelliferyl acetate] (PMID 9311626)
- the compound affects the reaction [muscarinic toxin 7 binds to CHRM1 protein] (PMID 16439611)
- the compound binds to and results in decreased activity of CHRM2 protein (PMID 15140916)
- the compound binds to and results in decreased activity of CHRM3 protein (PMID 15140916)
- the compound inhibits the reaction [Carbachol results in increased activity of CHRM3 protein] (PMID 20708676)
- [WIN 62577 co-treated with Quinuclidinyl Benzilate] inhibits the reaction [the compound binds to CHRM4 protein] (PMID 16709648)
- the compound inhibits the reaction [Acetylcholine results in increased activity of CHRM5 protein] (PMID 31323226)
- the compound binds to [CHRNA4 protein binds to CHRNB2 protein] (PMID 15733544)
- the compound promotes the reaction [Acetylcholine affects the activity of [CHRNA4 protein binds to CHRNB2 protein]] (PMID 15733544)
- [the compound co-treated with SR 140333 co-treated with SR 48968] results in decreased activity of CRH protein (PMID 12906840)
- the compound inhibits the reaction [Parathion results in increased expression of CTNNB1 protein] (PMID 17390078)
- the compound inhibits the reaction [Parathion results in increased expression of CTNNB1 protein mutant form] (PMID 17390078)
- the compound inhibits the reaction [Parathion results in increased expression of DVL2 protein] (PMID 17390078)
- EDN1 protein results in decreased activity of [the compound co-treated with Histamine] (PMID 12906840)
- the compound inhibits the reaction [Parathion results in increased expression of EGFR protein] (PMID 17390078)
- the compound inhibits the reaction [Parathion results in increased expression of EZR protein] (PMID 17390078)
- the compound inhibits the reaction [Paraoxon results in increased expression of FOS mRNA] (PMID 21787676)
- the compound binds to and results in decreased activity of GLRA1 protein (PMID 15081878)
- the compound inhibits the reaction [[Carbachol results in increased activity of [GRM4 protein binds to KCNJ3 protein]] which results in increased import of Thallium] (PMID 18171729)
- the compound inhibits the reaction [Parathion results in increased expression of KIT protein] (PMID 17390078)
- the compound inhibits the reaction [methylcholine results in increased secretion of LTF protein] (PMID 11112886)
- [Parathion co-treated with the compound] results in increased expression of MCM4 mRNA (PMID 17390078)
- [Parathion co-treated with the compound] results in increased expression of MCM6 mRNA (PMID 17390078)
- the compound inhibits the reaction [Parathion results in increased expression of NOTCH4 protein] (PMID 17390078)
- the compound inhibits the reaction [Malathion results in increased expression of PCNA] (PMID 12762645)
- the compound inhibits the reaction [Parathion results in increased expression of PCNA] (PMID 12762645)
- the compound inhibits the reaction [oxotremorine M inhibits the reaction [[Wortmannin co-treated with lysophosphatidic acid] results in increased phosphorylation of PTK2 protein]] (PMID 10537051)
- the compound inhibits the reaction [oxotremorine M inhibits the reaction [[Wortmannin co-treated with oxophenylarsine] results in increased phosphorylation of PTK2 protein]] (PMID 10537051)
- the compound inhibits the reaction [oxotremorine M promotes the reaction [[Tetradecanoylphorbol Acetate co-treated with Wortmannin] results in increased phosphorylation of PTK2 protein]] (PMID 10537051)
- the compound inhibits the reaction [[oxotremorine M co-treated with Wortmannin] inhibits the reaction [oxophenylarsine results in increased phosphorylation of PXN protein]] (PMID 10537051)
- the compound inhibits the reaction [Parathion results in increased expression of RAC3 protein] (PMID 17390078)
- the compound inhibits the reaction [Parathion results in increased expression of RHOA protein] (PMID 17390078)
- the compound inhibits the reaction [SLC22A1 protein results in increased transport of 1-Methyl-4-phenylpyridinium] (PMID 16263091)
- the compound inhibits the reaction [SLC22A1 protein results in increased uptake of 1-Methyl-4-phenylpyridinium] (PMID 21641380)
- the compound inhibits the reaction [SLC22A2 protein results in increased transport of 1-Methyl-4-phenylpyridinium] (PMID 16263091)
- the compound inhibits the reaction [SLC22A2 protein results in increased uptake of 4-(4-dimethylaminostyryl)-1-methylpyridinium] (PMID 21599003)
- the compound inhibits the reaction [SLC22A2 protein results in increased uptake of Tetraethylammonium] (PMID 23770354)
- the compound inhibits the reaction [SLC22A3 protein results in increased transport of 1-Methyl-4-phenylpyridinium] (PMID 16263091)
- SLC22A3 protein results in increased uptake of the compound (PMID 16263091)
- the compound inhibits the reaction [SLC22A4 protein results in increased uptake of Tetraethylammonium] (PMID 21641380)
- the compound inhibits the reaction [SLC47A1 protein results in increased uptake of 1-Methyl-4-phenylpyridinium] (PMID 22419765)
- the compound inhibits the reaction [SLC47A2 protein results in increased uptake of 1-Methyl-4-phenylpyridinium] (PMID 22419765)
- the compound inhibits the reaction [Malathion results in increased expression of TP53 protein] (PMID 12762645)
- the compound inhibits the reaction [Parathion results in increased expression of TP53 protein] (PMID 12762645)
- the compound inhibits the reaction [Parathion results in increased expression of TRIO protein] (PMID 17390078)

Effects on cell and tissue processes:
- the compound inhibits the reaction [Pilocarpine results in increased apoptotic process], in Skin, Fibroblasts (PMID 19927300)
- the compound promotes the reaction [Terbutaline results in increased cardiac muscle contraction], in Heart (PMID 2562936)
- [Remifentanil co-treated with the compound] results in decreased cardiac muscle contraction, in Heart (PMID 15486003)
- the compound inhibits the reaction [Carbachol results in increased cell population proliferation], in Colon, Cell Line, Tumor (PMID 19017493)
- the compound inhibits the reaction [Carbachol results in increased cell population proliferation], in Cecum, Cell Line, Tumor (PMID 28974440)
- the compound inhibits the reaction [Chlorpyrifos results in increased cellular metabolic process], in MCF-7 Cells (PMID 33930485)
- the compound inhibits the reaction [Chlorpyrifos results in increased cellular metabolic process], in Breast, Cell Line, Tumor (PMID 33930485)
- PON1 protein mutant form promotes the reaction [[the compound co-treated with Obidoxime Chloride] inhibits the reaction [Paraoxon results in decreased cholinesterase activity]], in Blood (PMID 27256520)
- the compound inhibits the reaction [[Acetylcholine results in increased activity of CHRM5 protein] which results in increased positive regulation of phospholipase C-activating G protein-coupled receptor signaling pathway], in CHO Cells (PMID 31323226)
- the compound inhibits the reaction [[Pancuronium co-treated with fluroxene] results in increased regulation of blood pressure], in Blood Vessels (PMID 6113039)
- [Epinephrine co-treated with the compound co-treated with Norepinephrine] results in increased regulation of blood pressure, in Cardiovascular System (PMID 16803915)
- [Remifentanil co-treated with the compound] results in decreased regulation of blood pressure, in Cardiovascular System (PMID 15486003)
- [Dobutamine co-treated with the compound] affects regulation of heart contraction, in Heart (PMID 11032693)
- the compound affects regulation of heart rate, in Heart (PMID 9183605)
- [the compound co-treated with Glycopyrrolate] results in increased regulation of heart rate, in Cardiovascular System (PMID 8280339)
- [the compound co-treated with Neostigmine] results in increased regulation of heart rate, in Cardiovascular System (PMID 9637644)
- [the compound co-treated with Propofol] results in increased regulation of heart rate, in Cardiovascular System (PMID 16167790)
- the compound inhibits the reaction [Phenylephrine results in decreased regulation of heart rate], in Heart (PMID 11078240)
- the compound inhibits the reaction [Remifentanil results in decreased regulation of heart rate], in Heart (PMID 15486003)
- the compound promotes the reaction [Terbutaline results in increased regulation of heart rate], in Heart (PMID 2562936)
- the compound results in increased regulation of heart rate, in Heart (PMID 11524329)
- Clonidine affects the reaction [[the compound co-treated with Propofol] results in increased regulation of heart rate], in Cardiovascular System (PMID 16167790)
- Clonidine inhibits the reaction [[the compound co-treated with Neostigmine] results in increased regulation of heart rate], in Cardiovascular System (PMID 9637644)
- [Propranolol co-treated with the compound] inhibits the reaction [Dronabinol results in increased regulation of heart rate], in Heart (PMID 484957)
- the compound inhibits the reaction [Sarin results in increased smooth muscle contraction], in Intestine, Small (PMID 30763608)
- the compound affects vasoconstriction, in Blood Vessels (PMID 11524329)
- [Remifentanil co-treated with the compound] results in increased vasoconstriction, in Cardiovascular System (PMID 15486003)

Compound: Atropine (MeSH D001285)
